Curated chemical-gene interactions, Comparative Toxicogenomics Database (part 1 of 5)
Organism: Rattus norvegicus

The compound results in decreased expression of mRNA:
- Akt1, Aldh5a1, Bcl2, Ccna2, Cdk9, Cdkn2d, Copg2, Crlf1, Ercc2, Foxf2, Gata2, Gstp1, Ifng, Igf1, Ilk, Irs2, Itgae, Itpr1, Jup, Kcnj9, Lgals7, Map2, Mapk4, Mapt, Ncam1, Neb, Ntrk2, Rps29, Scamp2, Stat4, Stat5a, Tmed2, Ubb, Vegfc, Vim (PMID 22528246)
- Ar, Cyp11a1, Dnmt3a, Dnmt3b, Insl3, Lhcgr, Sf1, Sp1, Srd5a1, Srd5a2, Star, Yy1 (PMID 34794910)
- Gpx1, Gpx4, Hes1, Jag1, Notch2 (PMID 35512476)
- Chat, Gad1, Th, Tph1 (PMID 26115703)
- Acrv1, Amh, Sycp1 (PMID 35605701)
- Chrm2, Drd2, Gabra1 (PMID 25288152)
- Cyp17a1, Sod1, Sod2 (PMID 35102696)
- Alb, Apoe (PMID 11428908)
- Egfr, Hbegf (PMID 22048644)
- Hmox1, Nfe2l2 (PMID 35876585)
- Inhbb (PMID 24641848)
- Maoa (PMID 32006337)
- Slc18a2 (PMID 20815782)

The compound results in increased expression of mRNA:
- Apc, Atp6v1f, Bax, Braf, Casp1, Casp6, Casp9, Ccnd2, Cdh12, Cdkn2b, Dap3, Ephx1, Gadd45a, Il10, Il11, Il1b, Il9, Il9r, Itgb3, Itgb6, Map3k4, Nos2, Pdgfa, Psen1, Rpsa, Tp53, Ybx1 (PMID 22528246)
- Atf6, Casp3, Eif2ak3, Ern1, Hspa5, Il6, Jak2, Map1lc3a, Map1lc3b, Mapk14, Nfkb1, Stat3, Tnf (PMID 35876585)
- Ccna1, Cyp11a1, Dnmt1, Dnmt3a, Dnmt3b, Dnmt3l, Gdf9, Hspa1a, Sohlh2, Star, Zbtb16 (PMID 35605701)
- Cyp1a1, Cyp1a2, Cyp2b2 (PMID 23447098)
- Cyp2d1, Cyp3a23-3a1, Htr2a (PMID 25288152)
- Amh, Dhh (PMID 35102696)
- Apoa1, Apob (PMID 9650644)
- Cxcl16, Il18 (PMID 35512476)
- Cyp2e1, Gsta4 (PMID 20815782)
- Mir140, Wwp2 (PMID 34794910)
- Bdnf (PMID 16166269)
- Cyp2b1 (PMID 11377398)
- Esr1 (PMID 24388911)
- Hmox1 (PMID 23900960)

The compound results in decreased expression of protein:
- Cyp11a1, Dnmt3a, Dnmt3b, Hsd3b2, Insl3, Sf1, Srd5a1, Srd5a2, Star, Yy1 (PMID 34794910)
- Atp5pd, Idh3a, Ndufv2, Pafah1b2, Pdia3, Phb1, Snap25, Stmn1 (PMID 21561882)
- Cat, Gpx1, Hes1, Jag1, Notch2 (PMID 35512476)
- Chat, Gad1, Gh1, Th, Tph1 (PMID 26115703)
- Cyp17a1, Lhcgr, Sod1, Sod2 (PMID 35102696)
- Bcl2, Bcl2l1, Egfr (PMID 22048644)
- Chrm2, Drd2, Gabra1 (PMID 25288152)
- Fshb, Lhb (PMID 24759048)
- Grin2a, Grin2b (PMID 28975519)
- Amh (PMID 35605701)
- Ar (PMID 22147539)
- Inhbb (PMID 24641848)

The compound results in increased expression of protein:
- Cyp2d1, Cyp3a23-3a1, Htr2a (PMID 25288152)
- Cyp2e1, Fshb, Lhb (PMID 23447098)
- Hspd1, Ina, Pebp1 (PMID 21561882)
- Amh, Dhh (PMID 35102696)
- Casp3, Snca (PMID 25370934)
- Fos, Jun (PMID 8856738)
- Il1b, Tnf (PMID 23900960)
- Nos2, Tp53 (PMID 22528246)
- Bax (PMID 22048644)
- Cxcl16 (PMID 35512476)
- Cycs (PMID 35876585)

The compound results in increased activity of protein:
- Alpl, Got1, Gpt (PMID 15365239)
- Cat, Sod1 (PMID 10355540)
- Cycs, Cyp2e1 (PMID 25926273)
- Ache (PMID 7595515)
- Idh3g (PMID 2466999)

The compound results in decreased activity of protein:
- Ache, Maoa (PMID 32006337)
- Cat, Sod1 (PMID 15365239)
- G6pd (PMID 25926273)
- Got1 (PMID 2466999)

The compound results in increased expression of:
- Alb, Got2, Gpt (PMID 25816392)
- Mir140, Mir21 (PMID 35512476)

The compound affects the expression of mRNA:
- Ccnb1, Cyp17a1, Cyp19a1, Hsd3b1, Pcna (PMID 35605701)

The compound affects the expression of:
- Agt, Hmox1, Il6, Tnf (PMID 25816392)

The compound results in decreased phosphorylation of protein:
- Jun, Mapk8, Sp1 (PMID 34794910)
- Egfr (PMID 22048644)

The compound affects the activity of protein:
- Ache (PMID 10355540)
- Cat (PMID 25816392)
- Scn10a (PMID 19766671)

The compound binds to protein:
- Egfr (PMID 22048644)
- Esr1 (PMID 12396874)
- Scn2a (PMID 9863771)

The compound results in increased secretion of protein:
- Got1, Gpt (PMID 11428908)
- Lhb (PMID 35102696)

The compound results in increased phosphorylation of protein:
- H2ax, Jun, Mapk8 (PMID 35512476)

The compound affects the localization of protein:
- Bax (PMID 25370934)
- Cycs (PMID 22528246)

The compound results in increased expression of protein modified form:
- Gjc2 (PMID 21561882)

Interactions in context:
- [the compound co-treated with decamethrin co-treated with fenvalerate co-treated with cyhalothrin co-treated with Allethrins] results in decreased expression of A2M protein (PMID 34896426)
- [the compound co-treated with decamethrin co-treated with fenvalerate co-treated with cyhalothrin co-treated with Allethrins] results in decreased expression of ABCB6 protein (PMID 34896426)
- [the compound co-treated with decamethrin co-treated with fenvalerate co-treated with cyhalothrin co-treated with Allethrins] results in decreased expression of ABCG5 protein (PMID 34896426)
- Chlorpyrifos promotes the reaction [the compound results in decreased activity of ACHE protein] (PMID 32006337)
- [the compound co-treated with fenvalerate] results in decreased activity of ACHE protein (PMID 10355540)
- the compound promotes the reaction [Chlorpyrifos results in decreased activity of ACHE protein] (PMID 32006337)
- [the compound co-treated with decamethrin co-treated with fenvalerate co-treated with cyhalothrin co-treated with Allethrins] results in decreased expression of ACKR3 protein (PMID 34896426)
- [the compound co-treated with decamethrin co-treated with fenvalerate co-treated with cyhalothrin co-treated with Allethrins] results in decreased expression of ACSBG2 protein (PMID 34896426)
- [the compound co-treated with decamethrin co-treated with fenvalerate co-treated with cyhalothrin co-treated with Allethrins] results in decreased expression of ACTN1 protein (PMID 34896426)
- [the compound co-treated with decamethrin co-treated with fenvalerate co-treated with cyhalothrin co-treated with Allethrins] results in increased expression of ADAMTS7 protein (PMID 34896426)
- [the compound co-treated with decamethrin co-treated with fenvalerate co-treated with cyhalothrin co-treated with Allethrins] results in decreased expression of ADCY2 protein (PMID 34896426)
- [the compound co-treated with decamethrin co-treated with fenvalerate co-treated with cyhalothrin co-treated with Allethrins] results in decreased expression of ADD1 protein (PMID 34896426)
- [the compound co-treated with decamethrin co-treated with fenvalerate co-treated with cyhalothrin co-treated with Allethrins] results in decreased expression of AEBP1 protein (PMID 34896426)
- Sesame Oil affects the reaction [the compound affects the expression of AGT] (PMID 25816392)
- Sesame Oil inhibits the reaction [the compound results in increased expression of ALB] (PMID 25816392)
- [the compound co-treated with decamethrin co-treated with fenvalerate co-treated with cyhalothrin co-treated with Allethrins] results in decreased expression of ALOX15 protein (PMID 34896426)
- [the compound co-treated with decamethrin co-treated with fenvalerate co-treated with cyhalothrin co-treated with Allethrins] affects the expression of AMH mRNA (PMID 34896426)
- [fenvalerate co-treated with Allethrins co-treated with the compound co-treated with decamethrin co-treated with cyhalothrin] results in decreased expression of AMH mRNA (PMID 36053783)
- [the compound co-treated with decamethrin co-treated with fenvalerate co-treated with cyhalothrin co-treated with Allethrins] results in decreased expression of ANKH protein (PMID 34896426)
- [the compound co-treated with decamethrin co-treated with fenvalerate co-treated with cyhalothrin co-treated with Allethrins] results in decreased expression of ANXA6 protein (PMID 34896426)
- [Allethrins co-treated with cyhalothrin co-treated with the compound co-treated with decamethrin co-treated with fenvalerate] results in decreased expression of AR mRNA (PMID 33051911)
- [the compound co-treated with decamethrin co-treated with fenvalerate co-treated with cyhalothrin co-treated with Allethrins] results in decreased expression of AR mRNA (PMID 34896426)
- [the compound co-treated with decamethrin co-treated with fenvalerate co-treated with cyhalothrin co-treated with Allethrins] results in increased expression of AR mRNA (PMID 33396045)
- [the compound co-treated with decamethrin co-treated with fenvalerate co-treated with cyhalothrin co-treated with Allethrins] results in decreased expression of ARMC5 protein (PMID 34896426)
- [the compound co-treated with decamethrin co-treated with fenvalerate co-treated with cyhalothrin co-treated with Allethrins] affects the expression of ARPC1B protein (PMID 34896426)
- Quercetin inhibits the reaction [the compound results in increased expression of ATF6 mRNA] (PMID 35876585)
- [the compound co-treated with decamethrin co-treated with fenvalerate co-treated with cyhalothrin co-treated with Allethrins] results in decreased expression of ATN1 protein (PMID 34896426)
- [the compound co-treated with decamethrin co-treated with fenvalerate co-treated with cyhalothrin co-treated with Allethrins] results in decreased expression of ATP2A1 protein (PMID 34896426)
- Minocycline inhibits the reaction [the compound results in decreased expression of ATP5PD protein] (PMID 21561882)
- [the compound co-treated with decamethrin co-treated with fenvalerate co-treated with cyhalothrin co-treated with Allethrins] results in decreased expression of AVIL protein (PMID 34896426)
- Cyclosporine inhibits the reaction [the compound affects the localization of BAX protein] (PMID 25370934)
- [the compound co-treated with decamethrin co-treated with fenvalerate co-treated with cyhalothrin co-treated with Allethrins] results in decreased expression of BAX mRNA (PMID 34896426)
- [the compound co-treated with decamethrin co-treated with fenvalerate co-treated with cyhalothrin co-treated with Allethrins] results in increased expression of BAX mRNA (PMID 33396045)
- [fenvalerate co-treated with Allethrins co-treated with the compound co-treated with decamethrin co-treated with cyhalothrin] results in decreased expression of BAX mRNA (PMID 36053783)
- HBEGF protein inhibits the reaction [the compound results in increased expression of BAX protein] (PMID 22048644)
- Mn(III) 5,10,15,20-tetrakis(N-methylpyridinium-2-yl)porphyrin inhibits the reaction [the compound affects the localization of BAX protein] (PMID 25370934)
- Quercetin inhibits the reaction [the compound results in increased expression of BAX mRNA] (PMID 35876585)
- Quercetin inhibits the reaction [the compound results in increased expression of BAX protein] (PMID 35876585)
- [the compound co-treated with decamethrin co-treated with fenvalerate co-treated with cyhalothrin co-treated with Allethrins] results in decreased expression of BCAN protein (PMID 34896426)
- [the compound co-treated with decamethrin co-treated with fenvalerate co-treated with cyhalothrin co-treated with Allethrins] results in increased expression of BCL2 mRNA (PMID 33396045, 34896426)
- [fenvalerate co-treated with Allethrins co-treated with the compound co-treated with decamethrin co-treated with cyhalothrin] results in increased expression of BCL2 mRNA (PMID 36053783)
- HBEGF protein inhibits the reaction [the compound results in decreased expression of BCL2 protein] (PMID 22048644)
- Quercetin inhibits the reaction [the compound results in decreased expression of BCL2 mRNA] (PMID 35876585)
- Quercetin inhibits the reaction [the compound results in decreased expression of BCL2 protein] (PMID 35876585)
- HBEGF protein inhibits the reaction [the compound results in decreased expression of BCL2L1 protein] (PMID 22048644)
- [the compound co-treated with decamethrin co-treated with fenvalerate co-treated with cyhalothrin co-treated with Allethrins] results in decreased expression of BRCA1 protein (PMID 34896426)
- [Allethrins co-treated with cyhalothrin co-treated with the compound co-treated with decamethrin co-treated with fenvalerate] results in decreased expression of BRDT mRNA (PMID 33051911)
- [the compound co-treated with decamethrin co-treated with fenvalerate co-treated with cyhalothrin co-treated with Allethrins] affects the expression of BRDT mRNA (PMID 34896426)
- [the compound co-treated with decamethrin co-treated with fenvalerate co-treated with cyhalothrin co-treated with Allethrins] results in decreased expression of BRDT mRNA (PMID 33396045)
- [the compound co-treated with decamethrin co-treated with fenvalerate co-treated with cyhalothrin co-treated with Allethrins] results in decreased expression of BRDT protein (PMID 34896426)
- [the compound co-treated with decamethrin co-treated with fenvalerate co-treated with cyhalothrin co-treated with Allethrins] results in decreased expression of BRINP3 protein (PMID 34896426)
- [the compound co-treated with decamethrin co-treated with fenvalerate co-treated with cyhalothrin co-treated with Allethrins] results in decreased expression of CACNA1C protein (PMID 34896426)
- [the compound co-treated with decamethrin co-treated with fenvalerate co-treated with cyhalothrin co-treated with Allethrins] results in decreased expression of CACNA1S protein (PMID 34896426)
- [the compound co-treated with decamethrin co-treated with fenvalerate co-treated with cyhalothrin co-treated with Allethrins] results in decreased expression of CACNA2D1 protein (PMID 34896426)
- [the compound co-treated with decamethrin co-treated with fenvalerate co-treated with cyhalothrin co-treated with Allethrins] affects the expression of CAMKK1 protein (PMID 34896426)
- [the compound co-treated with decamethrin co-treated with fenvalerate co-treated with cyhalothrin co-treated with Allethrins] results in increased expression of CAMSAP1 protein (PMID 34896426)
- [the compound co-treated with decamethrin co-treated with fenvalerate co-treated with cyhalothrin co-treated with Allethrins] results in decreased expression of CARMIL3 protein (PMID 34896426)
- [the compound co-treated with decamethrin co-treated with fenvalerate co-treated with cyhalothrin co-treated with Allethrins] affects the expression of CASP3 mRNA (PMID 34896426)
- the compound results in increased cleavage of and results in increased activity of CASP3 protein (PMID 22048644)
- Quercetin inhibits the reaction [the compound results in increased expression of CASP3 mRNA] (PMID 35876585)
- Quercetin inhibits the reaction [the compound results in increased expression of CASP3 protein] (PMID 35876585)
- the compound results in increased cleavage of and results in increased activity of CASP7 protein (PMID 22048644)
- [the compound co-treated with decamethrin co-treated with fenvalerate co-treated with cyhalothrin co-treated with Allethrins] affects the expression of CASP9 mRNA (PMID 34896426)
- [the compound co-treated with decamethrin co-treated with fenvalerate co-treated with cyhalothrin co-treated with Allethrins] results in decreased expression of CASP9 mRNA (PMID 33396045)
- the compound results in increased cleavage of and results in increased activity of CASP9 protein (PMID 22048644)
- [fenvalerate co-treated with Allethrins co-treated with the compound co-treated with decamethrin co-treated with cyhalothrin] results in increased expression of CASP9 mRNA (PMID 36053783)
- [the compound co-treated with decamethrin co-treated with fenvalerate co-treated with cyhalothrin co-treated with Allethrins] affects the activity of CAT protein (PMID 33396045)
- [the compound co-treated with decamethrin co-treated with fenvalerate co-treated with cyhalothrin co-treated with Allethrins] results in increased activity of CAT protein (PMID 35678313)
- [the compound co-treated with fenvalerate] results in increased activity of CAT protein (PMID 10355540)
- [the compound co-treated with propetamphos] results in decreased activity of CAT protein (PMID 25926273)
- Quercetin inhibits the reaction [the compound results in decreased activity of CAT protein] (PMID 35876585)
- Sesame Oil affects the reaction [the compound affects the activity of CAT protein] (PMID 25816392)
- [the compound co-treated with decamethrin co-treated with fenvalerate co-treated with cyhalothrin co-treated with Allethrins] results in decreased expression of CC2D1A protein (PMID 34896426)
- [the compound co-treated with decamethrin co-treated with fenvalerate co-treated with cyhalothrin co-treated with Allethrins] results in decreased expression of CCN1 protein (PMID 34896426)
- [Allethrins co-treated with cyhalothrin co-treated with the compound co-treated with decamethrin co-treated with fenvalerate] results in decreased expression of CD9 mRNA (PMID 33051911)
- [the compound co-treated with decamethrin co-treated with fenvalerate co-treated with cyhalothrin co-treated with Allethrins] affects the expression of CD9 mRNA (PMID 34896426)
- [the compound co-treated with decamethrin co-treated with fenvalerate co-treated with cyhalothrin co-treated with Allethrins] results in increased expression of CD9 mRNA (PMID 33396045)
- [the compound co-treated with decamethrin co-treated with fenvalerate co-treated with cyhalothrin co-treated with Allethrins] results in decreased expression of CDH22 protein (PMID 34896426)
- [the compound co-treated with decamethrin co-treated with fenvalerate co-treated with cyhalothrin co-treated with Allethrins] results in decreased expression of CDK5RAP2 protein (PMID 34896426)
- [the compound co-treated with decamethrin co-treated with fenvalerate co-treated with cyhalothrin co-treated with Allethrins] results in decreased expression of CFTR protein (PMID 34896426)
- the compound promotes the reaction [the compound results in decreased expression of CHRM2 mRNA] (PMID 25288152)
- the compound promotes the reaction [the compound results in decreased expression of CHRM2 protein] (PMID 25288152)
- [Allethrins co-treated with cyhalothrin co-treated with the compound co-treated with decamethrin co-treated with fenvalerate] results in decreased expression of CIITA mRNA (PMID 33051911)
- [the compound co-treated with decamethrin co-treated with fenvalerate co-treated with cyhalothrin co-treated with Allethrins] results in decreased expression of CIITA mRNA (PMID 34896426)
- [the compound co-treated with decamethrin co-treated with fenvalerate co-treated with cyhalothrin co-treated with Allethrins] results in increased expression of CIITA mRNA (PMID 33396045)
- [fenvalerate co-treated with Allethrins co-treated with the compound co-treated with decamethrin co-treated with cyhalothrin] results in decreased expression of CIITA mRNA (PMID 36053783)
- [Allethrins co-treated with cyhalothrin co-treated with the compound co-treated with decamethrin co-treated with fenvalerate] results in decreased expression of CLU mRNA (PMID 33051911)
- [the compound co-treated with decamethrin co-treated with fenvalerate co-treated with cyhalothrin co-treated with Allethrins] results in decreased expression of CNTN3 protein (PMID 34896426)
- [the compound co-treated with decamethrin co-treated with fenvalerate co-treated with cyhalothrin co-treated with Allethrins] results in decreased expression of COL27A1 protein (PMID 34896426)
- [the compound co-treated with decamethrin co-treated with fenvalerate co-treated with cyhalothrin co-treated with Allethrins] results in decreased expression of COLEC12 protein (PMID 34896426)
- [the compound co-treated with decamethrin co-treated with fenvalerate co-treated with cyhalothrin co-treated with Allethrins] results in decreased expression of COPS2 protein (PMID 34896426)
- [Allethrins co-treated with cyhalothrin co-treated with the compound co-treated with decamethrin co-treated with fenvalerate] results in decreased expression of CREB1 mRNA (PMID 33051911)
- [the compound co-treated with decamethrin co-treated with fenvalerate co-treated with cyhalothrin co-treated with Allethrins] affects the expression of CREB1 mRNA (PMID 33396045, 34896426)
- [Allethrins co-treated with cyhalothrin co-treated with the compound co-treated with decamethrin co-treated with fenvalerate] affects the expression of CREBBP mRNA (PMID 33051911)
- [the compound co-treated with decamethrin co-treated with fenvalerate co-treated with cyhalothrin co-treated with Allethrins] results in decreased expression of CREBBP mRNA (PMID 33396045, 34896426)
- [the compound co-treated with decamethrin co-treated with fenvalerate co-treated with cyhalothrin co-treated with Allethrins] affects the expression of CREM mRNA (PMID 34896426)
- [the compound co-treated with decamethrin co-treated with fenvalerate co-treated with cyhalothrin co-treated with Allethrins] results in decreased expression of CREM mRNA (PMID 33396045)
- [fenvalerate co-treated with Allethrins co-treated with the compound co-treated with decamethrin co-treated with cyhalothrin] results in decreased expression of CREM mRNA (PMID 36053783)
- CXCL16 protein promotes the reaction [the compound results in increased expression of IL18 mRNA] (PMID 35512476)
- CXCL16 protein promotes the reaction [the compound results in increased expression of IL1B mRNA] (PMID 35512476)
- HES1 inhibits the reaction [the compound results in increased expression of CXCL16 protein] (PMID 35512476)
- pyrazolanthrone inhibits the reaction [the compound results in increased expression of CXCL16 protein] (PMID 35512476)
- [the compound co-treated with decamethrin co-treated with fenvalerate co-treated with cyhalothrin co-treated with Allethrins] affects the expression of CYBB mRNA (PMID 33396045)
- [propetamphos co-treated with the compound] results in increased activity of CYCS protein (PMID 25926273)
- Quercetin inhibits the reaction [the compound results in increased expression of CYCS protein] (PMID 35876585)
- [Allethrins co-treated with cyhalothrin co-treated with the compound co-treated with decamethrin co-treated with fenvalerate] results in increased expression of CYP11A1 mRNA (PMID 33051911)
- [the compound co-treated with decamethrin co-treated with fenvalerate co-treated with cyhalothrin co-treated with Allethrins] results in increased expression of CYP11A1 mRNA (PMID 33396045, 34896426)
- [fenvalerate co-treated with Allethrins co-treated with the compound co-treated with decamethrin co-treated with cyhalothrin] results in increased expression of CYP11A1 mRNA (PMID 36053783)
- MIR140 mRNA affects the reaction [the compound results in decreased expression of CYP11A1 protein] (PMID 34794910)
- SF1 protein inhibits the reaction [the compound results in decreased expression of CYP11A1 protein] (PMID 34794910)
- [Allethrins co-treated with cyhalothrin co-treated with the compound co-treated with decamethrin co-treated with fenvalerate] affects the expression of CYP17A1 mRNA (PMID 33051911)
- [the compound co-treated with decamethrin co-treated with fenvalerate co-treated with cyhalothrin co-treated with Allethrins] affects the expression of CYP17A1 mRNA (PMID 34896426)
- [the compound co-treated with decamethrin co-treated with fenvalerate co-treated with cyhalothrin co-treated with Allethrins] results in decreased expression of CYP17A1 mRNA (PMID 33396045)
- [the compound co-treated with decamethrin co-treated with fenvalerate co-treated with cyhalothrin co-treated with Allethrins] results in decreased expression of CYP17A1 protein (PMID 34896426)
- [fenvalerate co-treated with Allethrins co-treated with the compound co-treated with decamethrin co-treated with cyhalothrin] results in increased expression of CYP17A1 mRNA (PMID 36053783)
- [Allethrins co-treated with cyhalothrin co-treated with the compound co-treated with decamethrin co-treated with fenvalerate] affects the expression of CYP19A1 mRNA (PMID 33051911)
- [bitertanol co-treated with propiconazole co-treated with the compound co-treated with Malathion co-treated with terbutylazine] results in increased expression of CYP19A1 mRNA (PMID 23954766)
- [the compound co-treated with decamethrin co-treated with fenvalerate co-treated with cyhalothrin co-treated with Allethrins] affects the expression of CYP19A1 mRNA (PMID 33396045)
- the compound promotes the reaction [the compound results in increased expression of CYP2D1 mRNA] (PMID 25288152)
- the compound promotes the reaction [the compound results in increased expression of CYP2D1 protein] (PMID 25288152)
- [the compound co-treated with propetamphos] results in increased activity of CYP2E1 protein (PMID 25926273)
- the compound promotes the reaction [the compound results in increased expression of CYP3A23-3A1 mRNA] (PMID 25288152)
- the compound promotes the reaction [the compound results in increased expression of CYP3A23-3A1 protein] (PMID 25288152)
- [the compound co-treated with decamethrin co-treated with fenvalerate co-treated with cyhalothrin co-treated with Allethrins] results in decreased expression of CYP4F4 protein (PMID 34896426)
- [Allethrins co-treated with cyhalothrin co-treated with the compound co-treated with decamethrin co-treated with fenvalerate] results in decreased expression of DAZAP1 mRNA (PMID 33051911)
- [the compound co-treated with decamethrin co-treated with fenvalerate co-treated with cyhalothrin co-treated with Allethrins] affects the expression of DAZAP1 mRNA (PMID 34896426)
- [the compound co-treated with decamethrin co-treated with fenvalerate co-treated with cyhalothrin co-treated with Allethrins] results in decreased expression of DAZAP1 mRNA (PMID 33396045)
- [the compound co-treated with decamethrin co-treated with fenvalerate co-treated with cyhalothrin co-treated with Allethrins] results in decreased expression of DDR1 protein (PMID 34896426)
- [Allethrins co-treated with cyhalothrin co-treated with the compound co-treated with decamethrin co-treated with fenvalerate] results in decreased expression of DDX25 mRNA (PMID 33051911)
- [the compound co-treated with decamethrin co-treated with fenvalerate co-treated with cyhalothrin co-treated with Allethrins] affects the expression of DDX25 mRNA (PMID 34896426)
- [the compound co-treated with decamethrin co-treated with fenvalerate co-treated with cyhalothrin co-treated with Allethrins] results in decreased expression of DDX25 mRNA (PMID 33396045)
- [Allethrins co-treated with cyhalothrin co-treated with the compound co-treated with decamethrin co-treated with fenvalerate] results in decreased expression of DDX3Y mRNA (PMID 33051911)
- [the compound co-treated with decamethrin co-treated with fenvalerate co-treated with cyhalothrin co-treated with Allethrins] results in decreased expression of DDX3Y mRNA (PMID 33396045, 34896426)
- [the compound co-treated with decamethrin co-treated with fenvalerate co-treated with cyhalothrin co-treated with Allethrins] results in decreased expression of DDX46 protein (PMID 34896426)

Compound: cypermethrin (MeSH C017160)
